Complex: CKM complex variant 1
Organism: Mus musculus
Complex Portal accession: CPX-3266
Also called: CDK kinase module; CDK8 kinase module variant 1
Assembly: Heterotetramer

Reversibly associates with the Mediator complex (CPX-3264). Mediator lacking the CKM complex has a stimulatory effect on basal transcription. In contrast, Mediator containing the sub-complex represses basal transcription. This effect is independent of kinase activity but binding of the complex to Mediator may interfere with RNAPII recruitment and repress transcription re-initiation. Variant 1 and 2 have been shown to regulate different, but overlapping sets of target genes.

Gene Ontology: cyclin-dependent protein serine/threonine kinase activity (GO:0004693); CKM complex (GO:1990508); protein phosphorylation (GO:0006468); mediator complex binding (GO:0036033)

Components:
1. Med12 (Mediator of RNA polymerase II transcription subunit 12, UniProt A2AGH6), 1 copy
2. Med13 (Mediator of RNA polymerase II transcription subunit 13, UniProt Q5SWW4), 1 copy
3. Ccnc (Cyclin-C, UniProt Q62447), 1 copy
4. Cdk8 (Cyclin-dependent kinase 8, UniProt Q8R3L8), 1 copy

EC: 2.7.11.22
Evidence: biological system reconstruction evidence based on orthology evidence used in manual assertion (ECO:0005544)
References: PMID 22117896, PMID 23563140